SMP3, Smp3p (Saccharomyces cerevisiae S288c)

Lipid-related gene in the LIPID MAPS Proteome Database (LMP006905). Gene ID 854320. UniProt Q04174.

Synonyms: LAS2; SAP2
EC Number: 2.4.1.-
Function: Alpha-1,2-mannosyltransferase involved in glycosylphosphatidylinositol-anchor biosynthesis. Transfers a fourth mannose to trimannosyl-GPIs during GPI precursor assembly. The presence of a fourth mannose in GPI is essential in fungi. Involved in plasmid maintenance with SMP2
Function: Alpha-1,2-mannosyltransferase involved in glycosylphosphatidylinositol-anchor biosynthesis. Transfers a fourth mannose to trimannosyl-GPIs during GPI precursor assembly. The presence of a fourth mannose in GPI is essential in fungi. Involved in plasmid maintenance with SMP2. {ECO:0000269 PubMed:11356840}.
Pathway: Glycolipid biosynthesis; glycosylphosphatidylinositol- anchor biosynthesis.
Similarity: Belongs to the glycosyltransferase 22 family. PIGZ subfamily
Similarity: Belongs to the glycosyltransferase 22 family. PIGZ subfamily. {ECO:0000305}.
Subcellular Location: Endoplasmic reticulum membrane {ECO:0000305}; Multi-pass membrane protein .
Subcellular Location: Endoplasmic reticulum membrane {ECO:0000305}; Multi-pass membrane protein {ECO:0000305}.
KEGG pathways: Glycosylphosphatidylinositol(GPI)-anchor biosynthesis
GO function: dolichyl-phosphate-mannose-glycolipid alpha-mannosyltransferase activity (IMP)
GO process: GPI anchor biosynthetic process (IMP); mannosylation (IMP); plasmid maintenance (IMP)
GO component: endoplasmic reticulum (TAS); integral component of membrane (IEA)
Domains: GPI mannosyltransferase